Organism: Homo sapiens
Category: Metabolite Pathway / Metabolic

## Description
Levomenol is a drug that is not metabolized by the human body as determined by current research and biotransformer analysis. Levomenol passes through the liver and is then excreted from the body mainly through the kidney.

## Proteins
Solute carrier organic anion transporter family member 1B1 (SLCO1B1, Q9Y6L6)

## Compounds and other labels in the diagram
Liver

## References
PMID 29126136, PMID 10358072, PMID 10601278, PMID 10644574

Pathway: Levomenol Drug Metabolism (SMP0130825, PW132493)